Automatic matches of the figure's words to Homo sapiens gene names (unchecked): GPX4, SLC7A11, ANKRD1, CHAC1, BAX

Caption: This figure illustrates the molecular mechanism of ferroptosis induced by urolithiasis due to the dysregulation of the GPX4-centered antioxidant defense system. CaOx crystals impairantioxidant gene expression, such as HO-1 and GPX4, through two mechanisms: activation of the PERK/ATF4/CHOP ERS pathwayand inhibition of Nrf2 nuclear translocation (regulated by GSK3β). p53 acetylation inhibits SLC7A11-mediated cystine uptake, leading to GSH depletion and GPX4 inactivation. ANKRD1, a p53 coactivator, synergistically inhibits SLC7A11 and promotes Baxmitochondrial translocation, thereby amplifying oxidative damage. This network demonstrates how GPX4 dysfunction triggers lipidROS accumulation via Nrf2-p53 crosstalk, ultimately causing ferroptosis. The figure highlights the potential targets within the antioxidant pathway for preventing kidney stone formation. Created with BioRender.com
Paper: The potential functions of ferroptosis on urinary stones: mechanisms and therapeutic implications. Yue Ran, et al. Front Physiol. 2025;16(NA). PMC12405176, F4
Pathway figure: This figure illustrates the molecular mechanism of ferroptosis induced by urolithiasis due to the dysregulation of the GPX4-centered antioxidant defense system
